Reaction: H2O + Globotriose <-> alpha-D-Galactose + beta-D-Galactosyl-1,4-beta-D-glucopyranose (SABIO-RK)
MetaNetX Reaction: MNXR131892

Homo sapiens: alpha-galactosidase (EC 3.2.1.22).
  - Globotriose + H2O => alpha-D-Galactose + beta-D-Galactosyl-1,4-beta-D-glucopyranose; pH 4.5, 37 °C; Vmax 0.00023 ± 1.167e-05 mol s^-1 g^-1, concentration(Globotriose) 0.0005 to 0.01 M, Km(Globotriose) 0.0041 ± 0.0005 M